Operon: yfkJ to yfkH operon
Species: Bacillus subtilis 168
Database: SubtiWiki

Genes in order:
1. yfkJ (BSU_07880): protein tyrosine phosphatase
2. yfkI (BSU_07890): unknown
3. yfkH (BSU_07900): unknown

Sigma factor: sigA, sigB
